A biochemical reaction

Equation:
S-Adenosyl-L-methionine <=> 1-Aminocyclopropane-1-carboxylate + 5'-Methylthioadenosine

Compounds:
- S-Adenosyl-L-methionine (C00019, C15H22N6O5S)
- 5'-Methylthioadenosine (C00170, C11H15N5O3S)
- 1-Aminocyclopropane-1-carboxylate (C01234, C4H7NO2)

Substrate-product pairs:
- S-Adenosyl-L-methionine / 5'-Methylthioadenosine (RC00021)
- S-Adenosyl-L-methionine / 1-Aminocyclopropane-1-carboxylate (RC01124)

Pathways:
- Cysteine and methionine metabolism (map00270)
- Metabolic pathways (map01100)
- Biosynthesis of secondary metabolites (map01110)

Modules:
- Ethylene biosynthesis, methionine => ethylene (M00368)

Name of this reaction: S-adenosyl-L-methionine methylthioadenosine-lyase (1-aminocyclopropane-1-carboxylate-forming)
KEGG reaction R00179

Enzymes:
- 1-aminocyclopropane-1-carboxylate synthase (EC 4.4.1.14)

Orthologs:
- 1-aminocyclopropane-1-carboxylate synthase (ACS, K01762): Arabidopsis ACS4, ACS9, ACS11, ACS7, ACS8, ACS5
- 1-aminocyclopropane-1-carboxylate synthase 1/2/6 (ACS1_2_6, K20772): Arabidopsis ACS2, ACS1, ACS6

Cross-references:
- RHEA: 21747
